Olfr769 (MGI:MGI:3030603)
GO-CAM causal activity model. Organism: Mus musculus.

Annotated activities:
- Or6c2b acts causally upstream of or within sensory perception of smell [sequence alignment: PMID 14611657]
- Or6c2b acts causally upstream of or within G protein-coupled receptor signaling pathway [sequence alignment: PMID 14611657]
- Or6c2b has olfactory receptor activity [sequence alignment: PMID 14611657]
Other statements:
- Or6c2b (located in membrane) [sequence alignment: PMID 14611657]